MNXR114376: Malolactic enzyme

Reaction: (S)-malate (MNXM1107192) + H(+) (MNXM1) = (S)-lactate (MNXM1371363) + CO2 (MNXM13)
Mass and charge balanced.
EC numbers: 1; 4.1.1.101 (malolactic enzyme)

The same reaction in each source database:
- BiGG MALLAC (Malolactic enzyme): CO2 CO2 + L-Lactate = H+ + L-Malate
- KEGG R11074 ((S)-malate carboxy-lyase): (S)-Malate <=> (S)-Lactate + CO2
- MetaCyc RXN-16819: (S)-malate + H+ => (S)-lactate + CO2
- Rhea 46276: (S)-malate + H(+) = (S)-lactate + CO2
- SABIO-RK 12493: L-Malate = CO2 + L-Lactate
- ModelSEED rxn11132 (malolactic enzyme; rll_253): H+ + L-Malate = CO2 + L-Lactate
